Organism: Bos taurus
Type: enzyme
General function: Involved in protein binding

Associated metabolites:
Zinc

Protein: RNF5 protein (gene RNF5, UniProt A4FUF7, BMDBP02436)